Selenocysteinyl-tRNA(Sec) biosynthesis in Ectopseudomonas mendocina (strain ymp) (Pseudomonas mendocina)

Class: Aminoacyl-tRNA biosynthesis

Sub-pathway: L-seryl-tRNA(Sec) from L-serine and tRNA(Sec)
Step 1 of 1: Serine--tRNA ligase, gene serS (Pmen_2384), UniProt A4XUX4, EC 6.1.1.11
  tRNA(Ser) + L-serine + ATP = L-seryl-tRNA(Ser) + AMP + diphosphate + H(+) [RHEA:12292]
  tRNA(Sec) + L-serine + ATP = L-seryl-tRNA(Sec) + AMP + diphosphate + H(+) [RHEA:42580]
  Location: Cytoplasm
  Function: Catalyzes the attachment of serine to tRNA(Ser). Is also able to aminoacylate tRNA(Sec) with serine, to form the misacylated tRNA L-seryl-tRNA(Sec), which will be further converted into selenocysteinyl-tRNA(Sec).
  Evidence for the pathway: by sequence model
